# hsa-miR-5006-5p

Organism: Homo sapiens
Source: miRTarBase
Content: experimentally tested microRNA to target interactions; genes are those of the organism named

Weak evidence from HITS-CLIP, PMID 19536157 (7):
APOL6 CAMKV NECAB3 KIAA1958 ZBTB43 DMRT2 PPM1F

Weak evidence from HITS-CLIP, PMID 23313552 (1):
- DCAF7 (DDB1 and CUL4 associated factor 7)

Weak evidence from HITS-CLIP, PMID 23706177 (1):
NUP205

Weak evidence from HITS-CLIP, PMID 23824327 (18):
- ADD3 (adducin 3)
- BAG4 (BAG cochaperone 4)
- PAK5 (p21 (RAC1) activated kinase 5)
- KPNA6 (karyopherin subunit alpha 6)
- ERVMER34-1 (endogenous retrovirus group MER34 member 1, envelope)
- WT1 (WT1 transcription factor)
- RBM28 (RNA binding motif protein 28)
- NGDN (neuroguidin)
- DNAJA1 (DnaJ heat shock protein family (Hsp40) member A1)
- ETS1 (ETS proto-oncogene 1, transcription factor)
- RBBP4 (RB binding protein 4, chromatin remodeling factor)
- EXOG (exo/endonuclease G)
- SLC16A1 (solute carrier family 16 member 1)
- NOL4 (nucleolar protein 4)
- RCAN3 (regulator of calcineurin 3)
- SIT1 (signaling threshold regulating transmembrane adaptor 1)
- ZNF786 (zinc finger protein 786)
- ARPC2 (actin related protein 2/3 complex subunit 2)

Weak evidence from HITS-CLIP, PMID 27418678 (2):
- PTPN2 (protein tyrosine phosphatase non-receptor type 2)
- MAGT1 (magnesium transporter 1)

Weak evidence from HITS-CLIP, PMID 28735896 (1):
CEACAM19

Weak evidence from PAR-CLIP, PMID 20371350 (8):
- CBS (cystathionine beta-synthase)
- CBX6 (chromobox 6)
- H3-3B (H3.3 histone B)
- NARS1 (asparaginyl-tRNA synthetase 1)
- TMC5 (transmembrane channel like 5)
- TOB2 (transducer of ERBB2, 2)
- ZDHHC18 (zDHHC palmitoyltransferase 18)
- ZNF28 (zinc finger protein 28)

Weak evidence from PAR-CLIP, PMID 21572407 (2):
- MARCHF9 (membrane associated ring-CH-type finger 9)
- CSDE1 (cold shock domain containing E1)

Weak evidence from PAR-CLIP, PMID 22012620 (4):
- BTBD1 (BTB domain containing 1)
- DPP8 (dipeptidyl peptidase 8)
- PRPF40A (pre-mRNA processing factor 40A)
- SDR16C5 (short chain dehydrogenase/reductase family 16C member 5)

Weak evidence from PAR-CLIP, PMID 22291592 (1):
RPS6KA2

Weak evidence from PAR-CLIP, PMID 23446348 (4):
ACTG1, KLHL15, RRP7A, ZNF354B

Weak evidence from PAR-CLIP, PMID 23592263 (13):
TRIB1 DDIT4 RRM2 CREBRF GXYLT2 CRTC2 PPARA CHAC1 BAZ2A POTEG RPUSD2 SIN3B POTEM

Weak evidence from PAR-CLIP, PMID 23708386 (1):
- RTN2 (reticulon 2)

Weak evidence from PAR-CLIP, PMID 24398324 (1):
- GIGYF1 (GRB10 interacting GYF protein 1)

Weak evidence from PAR-CLIP, PMID 26701625 (10):
KIF21B ZBTB37 SBK1 PIK3R1 TNPO2 RUSF1 TBL3 TEX261 SLC25A22 LMNB2

Weak evidence from PAR-CLIP, PMID 27292025 (2):
COTL1, PROSER3
